# Gpbar1, G protein-coupled bile acid receptor 1 (Macaca mulatta)

Lipid-related gene in the LIPID MAPS Proteome Database (LMP013409). Gene ID 338443. UniProt U5JAP5.

Synonyms: Tgr5;
Alternate names: G-protein coupled bile acid receptor 1; M-BAR; G protein-coupled receptor; membrane-type receptor for bile acids;
Map Location: 9q33
Summary: a bile acid receptor [RGD, Feb 2006]